Pathway: CTP biosynthesis via de novo pathway
Organism: Buchnera aphidicola subsp. Baizongia pistaciae (strain Bp)

Class: Pyrimidine metabolism

Sub-pathway: UDP from UMP (UMPK route)
Step 1 of 1: Uridylate kinase, gene pyrH (bbp_215), UniProt P59578, EC 2.7.4.22
  UMP + ATP = UDP + ADP [RHEA:24400]
  Regulation: Inhibited by UTP.
  Location: Cytoplasm
  Evidence for the pathway: by sequence model

Sub-pathway: CTP from UDP
Step 2 of 2: CTP synthase, gene pyrG (bbp_376), UniProt P59577, EC 6.3.4.2
  UTP + L-glutamine + ATP + H2O = CTP + L-glutamate + ADP + phosphate + 2 H(+) [RHEA:26426]
  L-glutamine + H2O = L-glutamate + NH4(+) [RHEA:15889]
  UTP + NH4(+) + ATP = CTP + ADP + phosphate + 2 H(+) [RHEA:16597]
  Regulation: Allosterically activated by GTP, when glutamine is the substrate; GTP has no effect on the reaction when ammonia is the substrate. The allosteric effector GTP functions by stabilizing the protein conformation that binds the tetrahedral intermediate(s) formed during glutamine hydrolysis. Inhibited by the product CTP, via allosteric rather than competitive inhibition.
  Evidence for the pathway: by sequence model
